MNXR113723: reaction in the MetaNetX namespace

Reaction: terpendole G (MNXM1100342) = Paspaline B (MNXM1100343)
Not balanced or not checked.

The same reaction in each source database:
- KEGG R10372: Paspaline B <=> Terpendole G
- ModelSEED rxn40191: Paspaline B = Terpendole G
